Curated chemical-gene interactions, Comparative Toxicogenomics Database
Organism: Mus musculus

Effects on cell and tissue processes:
- the compound affects hemopoiesis, in Blood, Immune System (PMID 8630782)

Compound: mineral acids, trace elements, water, drug combination (MeSH C099452)
